ModelSEED biochemistry: reactions without an EC number (Primary Database) (part 26 of 108)

21104 reactions.

L-Alanyl-AmbB + L-glutamyl-AmbE <=> H+ + ACP
  unnamed reaction, rxn42511; MetaCyc RXN-18805; not balanced as written (MI:C:-25/H:-42/N:-6/O:-13/P:-1/R:-3/S:-1|CI:-2)
2 S-Adenosyl-L-methionine + Acetyl-CoA + 3 Malonyl-CoA => 4 CoA + 3 CO2 + 2 S-Adenosyl-homocysteine + 3,5-dimethylorsellinate
  unnamed reaction, rxn42512; MetaCyc RXN-16072; Rhea 49628, 49629, 49630, 49631
S-Adenosyl-L-methionine + Cbl <=> S-Adenosyl-homocysteine + Methylcobalamin
  unnamed reaction, rxn42513; MetaCyc RXN-17200; not balanced as written (MI:-:-1)
O2 + Octadecanal + Reduced flavin <=> H2O + CO2 + H+ + Heptadecane + Flavin
  unnamed reaction, rxn42515; MetaCyc RXN-15324
O2 + Propionyl-CoA => H2O2 + Acrylyl-CoA
  propionyl-CoA oxidase, rxn42517; MetaCyc RXN-15977
NADP + (10bS,4aR)-oxomaritinamine <=> NADPH + H+ + (4aR,10bS)-noroxomaritidine
  unnamed reaction, rxn42520; MetaCyc RXN-18126; Rhea 63200, 63201, 63202, 63203
ATP + L-Cysteine + Acceptor + 2-Amino-3-sulfanylprop-2-enoate-HlmE <=> PPi + AMP + H+ + Donor-H2 + Cys-Cys-HlmE
  unnamed reaction, rxn42521; MetaCyc RXN-16876; not balanced as written (CPDFORMERROR)
Carnitine + Long-Chain-Acyl-CoAs <=> CoA + O-Long-Chain-Acyl-L-Carnitines
  unnamed reaction, rxn42522; MetaCyc RXN-21778, RXN-9918
ATP + L-2-Aminoadipate + ACP <=> PPi + AMP + 2-Aminoadipyl-LYS2
  unnamed reaction, rxn42523; MetaCyc RXN-16757; not balanced as written (MI:C:3/H:4/N:1/O:1/R:1|CI:2)
H2O + 2,4-dinitrocyclohexan-1-one => 4,6-dinitrohexanoate
  unnamed reaction, rxn42524; MetaCyc RXN-16309
16:1-delta9-CoA + (Z)-11-octadecenoic acylglycerol 3-phosphate <=> CoA + 1-(11Z-octadecenoyl)-2-(9Z-hexadecenoyl)-sn-glycerol-3-phosphate
  unnamed reaction, rxn42525; dG'0 -0.3 +/- 0.6 kcal/mol (eQuilibrator); MetaCyc RXN-17009
2 NADPH + 2 H+ + strcoa <=> 2 NADP + CoA + 1-octadecanol
  unnamed reaction, rxn42526; dG'0 -5.3 +/- 0.6 kcal/mol (eQuilibrator); MetaCyc RXN-17744; Rhea 36319, 36320, 36321, 36322
O2 + H+ + Donor-H2 + 15-demethoxy-epsilon-rhodomycinone <=> H2O + CO2 + Acceptor + beta-rhodomycinone
  unnamed reaction, rxn42528; MetaCyc RXN-14867; not balanced as written (CPDFORMERROR)
H2O + O2 + D-Lysine => NH3 + H2O2 + 2-Oxo-6-aminocaproate
  unnamed reaction, rxn42530; MetaCyc RXN-8163; Rhea 37583, 37584, 37585, 37586
H2O2 + 2 Coniferol => 2 H2O + 2 coniferyl alcohol radical
  unnamed reaction, rxn42531; MetaCyc RXN-17352
2 L-Ascorbate + 2 H+ + Acceptor <=> 2 Ascorbate radical + Donor-H2
  unnamed reaction, rxn42533; MetaCyc RXN-10981; not balanced as written (CPDFORMERROR)
ATP + SALC + ACP <=> PPi + AMP
  unnamed reaction, rxn42534; MetaCyc RXN-19440; not balanced as written (MI:C:-18/H:-26/N:-2/O:-9/P:-1/R:-1/S:-1|CI:2)
Carbamoylphosphate <=> Phosphate + H+ + Cyanate
  unnamed reaction, rxn42536; MetaCyc RXN-17753
O2 + FMNH2 + Isobutylamine => H2O + FMN + H+ + N-(2-methylpropyl)hydroxylamine
  unnamed reaction, rxn42537; MetaCyc RXN-18743; Rhea 49804, 49805, 49806, 49807
NADPH + S-Adenosyl-L-methionine + Acetyl-CoA + 3 H+ + 3 Malonyl-CoA => H2O + NADP + 4 CoA + 3 CO2 + S-Adenosyl-homocysteine + 3-methylorcinaldehyde
  unnamed reaction, rxn42538; MetaCyc RXN-16825
DMAPP + CPD-19786 <=> PPi + CPD-19787
  unnamed reaction, rxn42539; MetaCyc RXN-18443; Rhea 51752, 51753, 51754, 51755
lipid A-core + O-Antigens <=> H2O + Lipopolysaccharides
  O-antigen ligase, rxn42540; MetaCyc RXN-13611; not balanced as written (CPDFORMERROR)
3-(ethylsulfinyl)-L-alanine <=> Dehydroalanine + ethylsulfenate
  unnamed reaction, rxn42541; MetaCyc RXN-8916
8 NADPH + L-Glutamate + 9 H+ + Glycocyamine + 2 Malonyl-acyl-carrierprotein- + Aminomalonyl-PCP <=> 6 H2O + 8 NADP + CO2 + 2-Oxoglutarate + 2 ACP + Loaded-GdnH
  unnamed reaction, rxn42542; MetaCyc RXN-16900
NAcMur-Peptide-NAcGlc-Undecaprenols <=> Bactoprenyl diphosphate
  unnamed reaction, rxn42543; MetaCyc RXN-14712; not balanced as written (MI:C:-39/H:-63/N:-8/O:-19/R:-1)
1-O-4-hydroxybenzoyl-beta-D-glucose + delphinidin 3-O-rutinoside-7-O-(6-O-(4-O-(glucosyl)-oxybenzoyl)-glucoside) <=> D-Glucose + H+ + delphinidin 3-O-rutinoside-7-O-(6-O-(4-O-(6-O-(p-hydroxybenzoyl)-glucosyl)-oxybenzoyl)-glucoside)
  delphinidin 3-O-rutinoside-7-O-(6-O-(4-O-(glucosyl)-oxybenzoyl)-glucoside acyltransferase, rxn42544; MetaCyc RXN-15354
Dermatan-Sulfate <=> Sulfate + N-Acetyl-beta-D-galactosamine + IdoA
  unnamed reaction, rxn42545; MetaCyc RXN-14881; not balanced as written (MI:C:-40/H:-52/N:-2/O:-39/R:-3/S:-3|CI:3)
H+ + 2,6-Dichlorohydroquinone => GSH + 2,6-dichloro-3-(glutathion-S-yl)-hydroquinone
  unnamed reaction, rxn42547; MetaCyc RXN-18403; not balanced as written (MI:C:-20/H:-29/N:-6/O:-12/S:-2|CI:3)
O2 + 6-Deoxocastasterone + Reduced flavin <=> H2O + H+ + Flavin + 6alpha-Hydroxy-castasterone
  unnamed reaction, rxn42548; MetaCyc RXN-778
demycosaminyl-candicidin D + GDP-mycosamine <=> GDP + H+ + FR-008-III
  unnamed reaction, rxn42549; dG'0 -2.4 +/- 0.6 kcal/mol (eQuilibrator); MetaCyc RXN-15971
H2O + alkenyl-glucosinolate <=> D-Glucose + H+ + Alkenyl-Thiohydroximate-O-Sulfates
  unnamed reaction, rxn42550; MetaCyc RXN-18216; Rhea 69224, 69225, 69226, 69227
NAD + (3R)-hydroxy, 6-cis-tridecenoyl-CoA <=> NADH + H+ + 6-cis, 3-oxo-tridecenoyl-CoA
  unnamed reaction, rxn42553; dG'0 6.4 +/- 0.3 kcal/mol (eQuilibrator); MetaCyc RXN-14773
ACP + glycyl-AMP <=> AMP
  unnamed reaction, rxn42555; MetaCyc RXN-19458; not balanced as written (MI:C:-13/H:-27/N:-3/O:-8/P:-1/R:-1/S:-1)
9-hydroxy-3,5,7,11,13,15,17,19-octaoxohenicosanoyl-[acp] <=> H2O + H+ + Polyketide-ACP-Proteins + 6-[3-hydroxy-2-(3,5,7-trioxononanoyl)phenyl]-3,5-dioxohexanoate
  unnamed reaction, rxn42556; MetaCyc RXN-14874
cilofungin => echinocandin B nucleus
  unnamed reaction, rxn42558; MetaCyc RXN-16524; not balanced as written (MI:C:15/H:20/O:2)
O2 + Strictosamide => strictosamide ketolactam
  unnamed reaction, rxn42559; MetaCyc RXN-19633
porifersta-8,25(27)-dienol <=> porifersta-7,25(27)-dienol
  unnamed reaction, rxn42561; dG'0 1.6 +/- 2.1 kcal/mol (dGPredictor); MetaCyc RXN-13894
CPD-18209 <=> 2 H2O + CPD-18266
  unnamed reaction, rxn42562; MetaCyc RXN-16943
ATP + L-2,4-Diaminobutyrate + N1-citryl-N3-decanoyl-N3-hydroxy-1,3-diaminopropane <=> PPi + AMP + H+ + N5-2,4-diaminobutanoate-N1-citryl-N3-decanoyl-N3-hydroxy-1,3-diaminopropane
  unnamed reaction, rxn42563; dG'0 -7.7 +/- 0.5 kcal/mol (eQuilibrator); MetaCyc RXN-19506
O2 + 2-Oxoglutarate + Gibberellin A5 => CO2 + Succinate + GA6
  unnamed reaction, rxn42565; MetaCyc RXN-14327
Donor-H2 + Ox-Thioredoxin <=> Acceptor + Red-Thioredoxin
  unnamed reaction, rxn42568; MetaCyc THIOREDOXIN-RXN; not balanced as written (CPDFORMERROR)
2',2'-dihydroxy-2-ketospirilloxanthin => H2O + 2,2'-Diketospirilloxanthin
  unnamed reaction, rxn42572; MetaCyc RXN-15631; Rhea 49360, 49361, 49362, 49363
H+ + CPD-17924 <=> ACP + R 106
  unnamed reaction, rxn42575; MetaCyc RXN-16646; not balanced as written (CI:-1)
O2 + 2 H+ + (9Z,12Z,15Z,18Z,21Z)-Tetracosaheptaenoyl-CoA + 2 FERROCYTOCHROME-B5 <=> 2 H2O + (6Z,9Z,12Z,15Z,18Z,21Z)-Tetracosahexaenoyl-CoA + 2 FERRICYTOCHROME-B5
  unnamed reaction, rxn42577; MetaCyc RXN-16132
2 H2O + ginsenoside Rb2 => 2 D-Glucose + ginsenoside C-Y
  unnamed reaction, rxn42578; MetaCyc RXN-14600; Rhea 40739, 40740, 40741, 40742
2,3-dihydroxybenzoate-VibB + Glycyl-DhbF <=> ACP + DHB-glycyl-DhbF
  unnamed reaction, rxn42579; MetaCyc RXN-19460; not balanced as written (CI:-1)
3 CPD-18714 <=> CPD-18716 + 2 CPD-18715
  unnamed reaction, rxn42583; MetaCyc RXN-17328
H2O + ginsenoside C-O => D-Glucose + ginsenoside C-Y
  unnamed reaction, rxn42584; dG'0 -3.2 +/- 0.4 kcal/mol (eQuilibrator); MetaCyc RXN-14609
UDP-glucose + (2R,6R,2'R,6'R)-decaprenoxanthin <=> UDP + H+ + decaprenoxanthin beta-D-glucoside
  unnamed reaction, rxn42588; dG'0 -3.0 +/- 0.6 kcal/mol (eQuilibrator); MetaCyc RXN18HP-7
beta-D-Glucose 1-phosphate + Phosphorylated-beta-phosphoglucomutase <=> H+ + beta-glucose-1,6-diphosphate + Protein-L-Aspartates
  unnamed reaction, rxn42589; MetaCyc RXN-16995
monovinyl protochlorophyllide a + 2 Oxidized-ferredoxins <=> 2 H+ + Divinylprotochlorophyllide + 2 Reduced-ferredoxins
  unnamed reaction, rxn42590; MetaCyc RXN-17486
8-O-methyl-13-carboxynorjavanicin => CO2 + 8-O-methyl-13-hydroxynorjavanicin
  unnamed reaction, rxn42592; MetaCyc RXN-16867; not balanced as written (MI:O:1)
O2 + 2-Oxoglutarate + cis-3,4-Leucopelargonidin => H2O + CO2 + Succinate + H+ + (4S)-2,3-dehydroleucopelargonidin
  unnamed reaction, rxn42594; MetaCyc LEUCPEL-RXN; Rhea 10768, 10769, 10770, 10771
O2 + Reduced flavin + 11alpha-Hydroxy-beta-amyrin <=> 2 H2O + H+ + Flavin + 11-Oxo-beta-amyrin
  unnamed reaction, rxn42595; MetaCyc RXN-12682
O2 + 2 H+ + 2 e- <=> H2O2
  unnamed reaction, rxn42596; MetaCyc RXN-15860; not balanced as written (MI:R:-2|CI:-2)
notoamide T <=> 2 H+ + (+)-stephacidin A
  unnamed reaction, rxn42598; MetaCyc RXN-16107; not balanced as written (CI:2)
ATP + N1-citryl-N3-oct-2-enoyl-N3-hydroxy-1,3-diaminopropane + N3-oct-2-enoyl-N3-hydroxy-1,3-diaminopropane <=> PPi + AMP + H+ + acinetoferrin
  unnamed reaction, rxn42600; dG'0 -7.8 +/- 0.5 kcal/mol (eQuilibrator); MetaCyc RXN-19517
O2 + Reduced flavin + beta-PC-M6 <=> 2 H2O + H+ + Flavin + 13-Desoxypaxilline
  beta-PC-M6 10-oxidase, rxn42602; MetaCyc RXN-15500
NADPH + O2 + H+ + 2-hexaprenyl-6-methoxyaminobenzene => H2O + NADP + 2-demethyl-4-amino-demethoxy-Q6H2
  2-hexaprenyl-6-nethoxyaminobenzene hydroxylase, rxn42605; MetaCyc RXN-14295
Donor-H2 + (2E,14E,18E)-lycopatriene <=> Acceptor + (6R,10R,14E,18E,23R,27R)-2,6,10-octamethyldotriaconta-14,18-diene
  unnamed reaction, rxn42606; MetaCyc RXN-19164; not balanced as written (CPDFORMERROR)
2 NAD + hydrodidemethylasterriquinone D => 2 NADH + 2 H+ + 3,6-dihydroxy-2,5-diindol-3'-yl-1,4-benzoquinone
  didemethylasteriquinone D reductase, rxn42608; MetaCyc RXN-15611
notoamide S <=> 2 H+ + notoamide T
  unnamed reaction, rxn42609; MetaCyc RXN-16106; not balanced as written (CI:2)
H+ + NADH-P-OR-NOP + CDP-D-fructose <=> NAD-P-OR-NOP + CDP-D-mannitol
  unnamed reaction, rxn42610; MetaCyc RXN-13746
O2 + 2 (+)-sesamin => 2 (+)-sesamolin
  unnamed reaction, rxn42612; MetaCyc RXN-8705
H2O + (Z)-N,N'-(but-2-ene-2,3-diyl)diacetamide <=> Acetamide + N-(3-oxobutan-2-yl)acetamide
  unnamed reaction, rxn42614; MetaCyc RXN-15016
Malonyl-acyl-carrierprotein- + a cis-delta11-C30:1-[acp] <=> CO2 + ACP + a cis-delta13-3-oxo-C32:1-[acp]
  cis-delta13-3-oxo-C32:1-[acyl-carrier protein] synthase, rxn42615; MetaCyc RXN1G-236
2 NADPH + O2 + Acetyl-CoA + 6 H+ + 5 Malonyl-CoA => 3 H2O + 2 NADP + 6 CoA + 5 CO2 + hexaketide pyrone
  unnamed reaction, rxn42617; MetaCyc RXN-10794
S-Adenosyl-L-methionine + Cytochrome-c-N-O-methyl-arginines <=> S-Adenosyl-homocysteine + H+ + Protein-N-omega-dimethyl-arginine
  unnamed reaction, rxn42619; MetaCyc RXN-16891
H2O + RNASE-E-DEGRADATION-SUBSTRATE-MRNA <=> 2 mRNA-Fragments
  unnamed reaction, rxn42620; MetaCyc 3.1.26.12-RXN; not balanced as written (CPDFORMERROR)
DMAPP + HTD => PPi + roquefortine D
  unnamed reaction, rxn42622; MetaCyc RXN-16126
S-Adenosyl-L-methionine + 3-O-Methylquercetin <=> S-Adenosyl-homocysteine + 2 H+ + 3,3'-dimethylquercetin
  unnamed reaction, rxn42624; MetaCyc RXN-13930
O2 + Reduced flavin + 7beta-Hydroxytaxusin <=> H2O + H+ + Flavin + 2alpha, 7beta-dihydroxytaxusin
  taxoid 7beta,2alpha-hydroxylase, rxn42625; MetaCyc RXN-13487
S-Adenosyl-L-methionine + cobalt-dihydrosirohydrochlorin <=> S-Adenosyl-homocysteine + H+ + Cobalt-precorrin 3
  unnamed reaction, rxn42629; MetaCyc RXN-8760
O2 + 2-Oxoglutarate + (2R,6Z)-2-hydroxy-6-(hydroxymethylidene)-2,5-dimethylcyclohex-4-ene-1,3-dione => H2O + CO2 + Succinate + H+ + 4,7-dihydroxy-2-methyl-5-oxocyclohepta-1,3,6-triene-1-carbaldehyde
  unnamed reaction, rxn42631; MetaCyc RXN-16827
D-Xylonate => H2O + 2-dehydro-3-deoxy-L-arabinonate
  unnamed reaction, rxn42632; dG'0 -8.6 +/- 0.3 kcal/mol (eQuilibrator); MetaCyc RXN-15590; Rhea 62436, 62437, 62438, 62439
1,6-didemethyltoxoflavin => Glycine + 4--1-D-Ribitylamino-5-aminouracil
  unnamed reaction, rxn42634; MetaCyc RXN-19531; not balanced as written (MI:C:-6/H:-19/O:-6|CI:-1)
ATP + Decanoate + ACP <=> PPi + AMP
  unnamed reaction, rxn42635; MetaCyc RXN-13623; not balanced as written (MI:C:-21/H:-40/N:-2/O:-8/P:-1/R:-1/S:-1|CI:2)
Glycylglycine + gamma-glutamyl-p-nitroanilide <=> H+ + p-Nitroaniline + gamma-L-Glu-Gly-Gly
  unnamed reaction, rxn42638; MetaCyc RXN-18093
2 Homocysteine <=> H+ + H2S + (S,S)-2,2'-diamino-4,4'-sulfanediyldibutyric acid
  unnamed reaction, rxn42639; MetaCyc RXN-14632; Rhea 68652, 68653, 68654, 68655
H2O + (+)-Pinoresinol + Acceptor <=> Donor-H2 + (+)-6-hydroxypinoresinol
  unnamed reaction, rxn42641; MetaCyc RXN-19409; not balanced as written (CPDFORMERROR)
H2O + ATP + Carbamoylphosphate + Bekanamycin => Phosphate + PPi + AMP + H+ + Nebramycin factor 4
  unnamed reaction, rxn42643; MetaCyc RXN-15287
2-hydroxyisobutyramide <=> H2O + Acetone cyanhydrin
  unnamed reaction, rxn42644; MetaCyc RXN-17609
NADPH + 2-Oxoglutarate + Ornithine + H+ <=> H2O + NADP + D-Ornaline
  unnamed reaction, rxn42645; MetaCyc RXN-14880
D-4-hydroxyphenylglycine-L-seryl-L 4-hydroxyphenylglycine <=> H2O + Nocardicin G
  unnamed reaction, rxn42647; MetaCyc RXN-17833
H2O + (E)-1-(glutathion-S-yl)-N-hydroxy-2-(4-hydroxyphenyl)ethan-1-imine <=> L-Glutamate + (E)-1-(L-cysteinylglycin-S-yl)-N-hydroxy-2-(4-hydroxyphenyl)ethan-1-imine
  unnamed reaction, rxn42649; dG'0 -3.6 +/- 0.7 kcal/mol (eQuilibrator); MetaCyc RXN-18759
Dichloromethane + Donor-H2 <=> H+ + Cl- + Methyl chloride + Acceptor
  unnamed reaction, rxn42652; MetaCyc R527-RXN; not balanced as written (CPDFORMERROR)
3 H+ + Protein-Histidines + B12-Corrinoid-Adenosyltranferase <=> RH + B12-Methylmalonyl-CoA-Mutase
  unnamed reaction, rxn42654; MetaCyc RXN-19364
H+ + Farnesyldiphosphate + 12-ethyl-8-propylbacteriochlorophyllide e <=> PPi + 12-ethyl-8-propylbacteriochlorophyll e
  unnamed reaction, rxn42655; MetaCyc RXN-17467
H+ + dGDP => Pyruvate + dGTP
  unnamed reaction, rxn42657; dG'0 -293.3 +/- 1.6 kcal/mol (dGPredictor); MetaCyc RXN-14207; not balanced as written (MI:C:-3/H:-2/O:-6/P:-1|CI:3)
acinetobactin <=> acinetobactin
  unnamed reaction, rxn42659; MetaCyc RXN-19471
H2O <=> CPD0-2352
  unnamed reaction, rxn42660; MetaCyc RXN0-6485; not balanced as written (CPDFORMERROR)
H2O + S-Adenosyl-L-methionine + a cis,cis-delta21,39-C58:2-[acp] <=> S-Adenosyl-homocysteine + H+ + a cis-delta21-39-hydroxy-40-methyl-C59:1-[acp]
  cis,cis-delta21,39-C58:2-[acp] methyltransferase-hydroxylase, rxn42661; MetaCyc RXN1G-3613
O2 + 2 H+ + Toluol + 2 Reduced-ferredoxins <=> H2O + Phenylcarbinol + 2 Oxidized-ferredoxins
  unnamed reaction, rxn42662; MetaCyc TOLUENE-SIDE-CHAIN-MONOOXYGENASE-RXN
NAD + 3-(4-hydroxybenzyl)-malate <=> NADH + CO2 + 4-(4-hydroxyphenyl)-2-oxobutanoate
  unnamed reaction, rxn42664; MetaCyc RXN-16495
O2 + (4Z,7E,10Z,13Z,15Z,17R,19Z)-17-hydroxydocosa 4,7,10,13,15,19-hexaenoate => (4Z,7S,8E,10Z,13Z,15E,17R,19Z)-7-hydroperoxy17-hydroxydocosa-4,8,10,13,15,19-hexaenoate
  unnamed reaction, rxn42667; MetaCyc RXN66-499
S-Adenosyl-L-methionine + dTDP-3-N-methylamino-4-oxo-2,3,6-trideoxy-alpha-D-glucose <=> S-Adenosyl-homocysteine + H+ + dTDP-3-N,N-dimethylamino-4-oxo-2,3,6-trideoxy-alpha-D-glucose
  unnamed reaction, rxn42670; MetaCyc RXN-13658
CMP-N-acetylneuraminate + CPD-1100 <=> CMP + H+ + Ganglioside-GD2
  unnamed reaction, rxn42672; MetaCyc RXN-18284
ATP + cytosinine + (3S)-5-{[amino(iminio)methyl]amino}-3-ammoniopentanoate <=> ADP + Phosphate + H+ + demethylblasticidin S
  unnamed reaction, rxn42674; dG'0 -5.1 +/- 0.5 kcal/mol (eQuilibrator); MetaCyc RXN-15938
1-Phosphatidyl-2-O-D-Ala-Glycerol + GlcNAc-Gro-P-n-Gro-P-Glc2-DAG <=> L-1-PHOSPHATIDYL-GLYCEROL + Type-I-LTA
  unnamed reaction, rxn42675; MetaCyc RXN-18039
NAD + (3R)-7-carboxy-3-hydroxy-4-methyl-5-oxoheptanoyl-CoA <=> NADH + H+ + 7-carboxy-4-methyl-3,5-dioxoheptanoyl-CoA
  unnamed reaction, rxn42676; dG'0 6.3 +/- 0.3 kcal/mol (eQuilibrator); MetaCyc RXN-19803
O2 + 2 H+ + Pentalenene + 2 Reduced-ferredoxins <=> H2O + Pentalen-13-ol + 2 Oxidized-ferredoxins
  PtlI, rxn42678; MetaCyc RXN-12649
NADPH + O2 + H+ + Tyr-S-NovH <=> H2O + NADP
  unnamed reaction, rxn42679; MetaCyc RXN-14663; not balanced as written (MI:C:-23/H:-36/N:-4/O:-11/P:-1/R:-2/S:-1|CI:-1)
NAD-P-OR-NOP + oryzalexin B <=> H+ + NADH-P-OR-NOP + oryzalexin C
  oryzalexin A/C synthase, rxn42680; MetaCyc RXN-15465
H2O + CMP-5'-3-(N-acetyl-N-hydroxy)aminopropylphosphonate => CMP + H+ + FR 900098
  unnamed reaction, rxn42681; MetaCyc RXN-15081
Dopaquinone + 2-S-cysteinyldopa <=> L-Dopa + 2-S-cysteinyldopaquinone
  unnamed reaction, rxn42683; MetaCyc RXN-18894
1-phenyl-3-(3-C-glucosyl-2,4,6-trihydroxyphenyl)propane-1,3-dione <=> H2O + H+ + 8-C-glucosyl chrysin
  unnamed reaction, rxn42686; MetaCyc RXN-14087
1-4-Dihydroxy-2-naphthoate + Acceptor <=> Donor-H2 + 1,4-diketo-2-naphthoate
  unnamed reaction, rxn42688; MetaCyc RXN-17066; not balanced as written (CPDFORMERROR)
NADP + Isolithocholate <=> NADPH + H+ + 3-Oxo-5beta-cholanate
  unnamed reaction, rxn42689; dG'0 2.2 +/- 0.4 kcal/mol (eQuilibrator); MetaCyc RXN-17395; Rhea 47520, 47521, 47522, 47523
H+ + RH + (11Z,14Z,17Z)-icosa-11,14,17-trienoyl-CoA <=> CoA + (11Z,14Z,17Z)-icosatrienoyl-lipid
  unnamed reaction, rxn42693; MetaCyc RXN-16100; not balanced as written (CI:-1)
O2 + 2 3-(8'Z,11' E,13' Z-pentadecatrienyl )catechol + Donor-H2 <=> 2 H2O + Acceptor + 8'-(3,4-dihydroxy-5-alkenyl)phenyl-3-[9'E,11'E-pentadecatrienyl]catechol
  unnamed reaction, rxn42694; MetaCyc RXN-11661; not balanced as written (CPDFORMERROR)
UDP-glucose + Patuletin <=> UDP + 2-(3,4-dihydroxyphenyl)-3,5-dihydroxy-6-methoxy-4-oxo-4H-chromen-7-yl beta-D-glucopyranoside
  unnamed reaction, rxn42696; MetaCyc RXN-13902
ATP + ACP + CPD66-39 <=> PPi + AMP + Saturated-Fatty-Acyl-ACPs
  Long-chain-fatty-acid--acyl-carrier protein ligase, rxn42697; MetaCyc RXN0-5513; not balanced as written (MI:C:3/H:4/N:1/O:1/R:1|CI:2)
O2 + Gibberellin A4 + Reduced flavin <=> H2O + H+ + Gibberellin 1 + Flavin
  unnamed reaction, rxn42698; MetaCyc RXN1F-166
H2O + Branched-L-arabinans <=> alpha-L-Arabinose + Alpha-1-3-Branched-Arabinans
  unnamed reaction, rxn42699; MetaCyc RXN-19758
H2O + Indole-3-acetyl-beta-1-D-glucose => D-Glucose + H+ + Indoleacetate
  unnamed reaction, rxn42700; dG'0 -7.3 +/- 0.7 kcal/mol (eQuilibrator); MetaCyc RXN-3165
O2 + (E)-4-Hydroxyphenylacetaldehyde-oxime + Reduced flavin <=> 2 H2O + H+ + Flavin + (R)-4-hydroxymandelonitrile
  unnamed reaction, rxn42701; MetaCyc RXN-18101
NADPH + O2 + 3 H+ + HBr + 3-bromo-4,5-dihydroxybenzoate => 2 H2O + NADP + CO2 + 3,5-dibromobenzene-1,2-diol
  unnamed reaction, rxn42702; MetaCyc RXN-19113; Rhea 56376, 56377, 56378, 56379
2-(5'-Methylthio)pentylmalate <=> H2O + 2-[(2'-methylsulfanyl)pentyl]maleate
  unnamed reaction, rxn42706; dG'0 1.6 +/- 0.5 kcal/mol (eQuilibrator); MetaCyc RXN-18188
NADPH + H+ + (4Z,7E,10Z,13Z,15Z,17R,19Z)-17-hydroperoxydocosa 4,7,10,13,15,19-hexaenoate => H2O + NADP + (4Z,7E,10Z,13Z,15Z,17R,19Z)-17-hydroxydocosa 4,7,10,13,15,19-hexaenoate
  unnamed reaction, rxn42707; MetaCyc RXN-16207
beta-Glucogallin + 3-O-digalloyl-1,2,4,6-tetra-O-beta-D-galloylglucose <=> D-Glucose + 3-O-trigalloyl-1,2,4,6-tetra-O-beta-D-galloylglucose
  unnamed reaction, rxn42708; dG'0 4.5 +/- 0.6 kcal/mol (eQuilibrator); MetaCyc RXN-8726
3-Methylthiopropionate + THF-GLU-N <=> 3-mercaptopropanoic acid
  3-S-methylmercaptopropionate S-demethylase, rxn42711; MetaCyc RXN-9738; not balanced as written (MI:C:-20/H:-23/N:-7/O:-5/R:-1|CI:1)
H2O + 2 Acceptor + 18-hydroxy-chi,chi-carotene <=> H+ + chi,chi-caroten-18-oate + 2 Donor-H2
  unnamed reaction, rxn42712; MetaCyc RXN-10651; not balanced as written (CPDFORMERROR)
S-Adenosyl-L-methionine + Isorhamnetin <=> S-Adenosyl-homocysteine + H+ + 3,3'-dimethylquercetin
  3'-methylquercetin 3-O-methyltransferase, rxn42713; MetaCyc RXN-13929
3-oxocholest-4-en-26-oyl-CoA <=> (25R)-3-oxocholest-4-en-26-oyl-CoA
  unnamed reaction, rxn42714; dG'0 0.0 +/- 0.0 kcal/mol (eQuilibrator); MetaCyc RXN-17645
NAD + CoA + D-Lactaldehyde <=> NADH + H+ + D-lactoyl-CoA
  unnamed reaction, rxn42716; dG'0 -1.6 +/- 0.4 kcal/mol (eQuilibrator); MetaCyc RXN-15728
O2 + 2 H+ + 24-Methylene lophenol + 2 FERROCYTOCHROME-B5 <=> H2O + 4alpha-hydroxymethyl-ergosta-7,24(241)-dien-3beta-ol + 2 FERRICYTOCHROME-B5
  unnamed reaction, rxn42717; MetaCyc RXN-11930
H2O + Purine + Acceptor <=> HYXN + Donor-H2
  unnamed reaction, rxn42719; MetaCyc RXN-8755; not balanced as written (CPDFORMERROR)
H2O + Acceptor + 4-(4-hydroxy-3-methoxyphenyl)-tetrahydro-3H-furo[3,4-c]furan-1-one <=> Donor-H2 + 4-hydroxy-4-(4-hydroxy-3-methoxyphenyl)-tetrahydrofuro[3,4-c]furan-1-one
  unnamed reaction, rxn42721; MetaCyc RXN-19411; not balanced as written (CPDFORMERROR)
Donor-H2 + urolithin E <=> H2O + Acceptor + urolithin M7
  unnamed reaction, rxn42722; MetaCyc RXN-19221; not balanced as written (CPDFORMERROR)
H2O + 2-isocapryloyl-3S-(phosphooxy)methyl-gamma-butyrolactone phosphate => Phosphate + 2-isocapryloyl-3R-hydroxymethyl-gamma-butyrolactone
  unnamed reaction, rxn42723; dG'0 -3.6 +/- 0.3 kcal/mol (eQuilibrator); MetaCyc RXN-18611
UDP-N-acetylglucosamine + N-Acetyl-D-glucosamine <=> UDP + CPD0-1192
  unnamed reaction, rxn42724; MetaCyc RXN0-5413; not balanced as written (MI:C:16/H:23/N:2/O:10/R:2|CI:-1)
Chloroform + Donor-H2 <=> H+ + Cl- + Dichloromethane + Acceptor
  unnamed reaction, rxn42725; MetaCyc R526-RXN; not balanced as written (CPDFORMERROR)
2 S-Adenosyl-L-methionine + 2 Reduced-2Fe-2S-Ferredoxins + 2 Sulfurated-Sulfur-Acceptors + a-pyruvate-dehydrogenase-E2-protein-Nsup <=> 2 L-Methionine + 2 H+ + 2 5'-Deoxyadenosine + 2 Oxidized-2Fe-2S-Ferredoxins + Pyruvate-dehydrogenase-lipoate + 2 Unsulfurated-Sulfur-Acceptors
  unnamed reaction, rxn42726; MetaCyc RXN-14957; not balanced as written (CI:2)
O2 + H+ + aurachin-C + NADH-P-OR-NOP <=> H2O + NAD-P-OR-NOP + 2-hydroxy-1a-methyl-7a-[(2E,6E)-farnesyl]-1a,2-dihydrooxireno[2,3-b]quinolin-7(7aH)-one
  unnamed reaction, rxn42727; MetaCyc RXN-15029
Acetyl-CoA + N-terminal-L-alanine <=> CoA + H+ + N-terminal-N-Ac-L-alanine
  unnamed reaction, rxn42729; MetaCyc RXN-17860
4,4-dihydroxy-beta,beta-carotene => H2O + Echinenone
  unnamed reaction, rxn42730; MetaCyc RXN-18958; Rhea 56732, 56733, 56734, 56735
H2O + 4-O-indol-3-ylacetyl-beta-D-glucose => D-Glucose + H+ + Indoleacetate
  unnamed reaction, rxn42733; dG'0 -7.3 +/- 0.7 kcal/mol (eQuilibrator); MetaCyc RXN-3164
ATP + Docosanoate + ACP <=> PPi + AMP + Behenoyl-ACPs
  unnamed reaction, rxn42734; MetaCyc RXN-18545; not balanced as written (MI:C:3/H:4/N:1/O:1/R:1|CI:2)
Geranyldiphosphate + (-)-indolactam V => PPi + lyngbyatoxin A
  unnamed reaction, rxn42735; MetaCyc RXN-17002
S-Adenosyl-L-methionine + N-Methyl-Ornithine-Lipid <=> S-Adenosyl-homocysteine + H+ + NN-Dimethyl-Ornithine-Lipid
  unnamed reaction, rxn42736; MetaCyc RXN-18675
ATP + H+ + 19-(4-hydroxyphenyl)nonadecanoate <=> PPi + 19-(4-hydroxyphenyl)nonadecanoyl adenylate
  unnamed reaction, rxn42738; MetaCyc RXN-17238; Rhea 49368, 49369, 49370, 49371
S-Adenosyl-L-methionine + Coniferol <=> S-Adenosyl-homocysteine + H+ + 9-methoxy-coniferyl alcohol
  unnamed reaction, rxn42739; MetaCyc RXN-16476
O2 + Nootkatol + Reduced flavin <=> 2 H2O + H+ + Flavin + Nootkatone
  unnamed reaction, rxn42743; MetaCyc RXN-19788
2 NADPH + 2 H+ + (Z)-11-octadecenoic acyl-CoA <=> 2 NADP + CoA + (11Z)-octadec-11-en-1-ol
  unnamed reaction, rxn42745; dG'0 -5.3 +/- 0.6 kcal/mol (eQuilibrator); MetaCyc RXN-19418
OxIAA-Asp-N-Glc + Glucosylated-Glucose-Acceptors <=> OxIAA-Asp-N-Glc-Glc
  unnamed reaction, rxn42746; MetaCyc RXN-9102; not balanced as written (MI:H:-1/O:-1/R:-1)
2 H2O + 2 NAD + 2 O2 + 2 CoA + 10-trans-heptadecenoyl-CoA => 2 NADH + 2 Acetyl-CoA + 2 H2O2 + 2 H+ + 6-trans-tridecenoyl-CoA
  unnamed reaction, rxn42747; MetaCyc RXN-14784
2 H2O + Ginsenoside Rf => 2 D-Glucose + Protopanaxatriol
  unnamed reaction, rxn42748; MetaCyc RXN-14629
Acceptor + preandiloid A <=> Donor-H2 + preandiloid B
  unnamed reaction, rxn42750; MetaCyc RXN-16084; not balanced as written (CPDFORMERROR)
S-Adenosyl-L-methionine + N6-L-threonylcarbamoyladenine37-tRNAs <=> S-Adenosyl-homocysteine + H+ + N6-met-threonylcarbamoyl-A37-tRNAs
  unnamed reaction, rxn42751; MetaCyc RXN0-7114
H+ + 3-Indoleacetonitrile + Flavin <=> Reduced flavin + dehydro(indole-3-yl)acetonitrile
  unnamed reaction, rxn42752; MetaCyc RXN-19834
H2O + GSH <=> Glycine + gamma-Glutamylcysteine
  unnamed reaction, rxn42753; dG'0 -2.2 +/- 0.7 kcal/mol (eQuilibrator); MetaCyc RXN-19585
H2O + 2-chloro-N-(2,6-diethylphenyl)-N-methylacetamide <=> Methanol + 2-chloro-N-(2,6-diethylphenyl)acetamide
  unnamed reaction, rxn42754; MetaCyc RXN-17539
ATP + CoA + 16-Hydroxypalmitate <=> PPi + AMP + 16-hydroxy-hexadecanoyl-CoA
  unnamed reaction, rxn42755; dG'0 -3.2 +/- 1.6 kcal/mol (dGPredictor); MetaCyc RXN-16389; Rhea 44224, 44225, 44226, 44227
GTP + Gentamicin A <=> GDP + H+ + gentamicin A (2'')-phosphate
  unnamed reaction, rxn42756; dG'0 3.4 +/- 0.6 kcal/mol (eQuilibrator); MetaCyc RXN-16728
O2 + Solavetivol + Reduced flavin <=> 2 H2O + H+ + Solavetivone + Flavin
  HPO, rxn42757; MetaCyc RXN-11907
2 H2O + dCTP => 2 Phosphate + 2 H+ + dCMP
  unnamed reaction, rxn42761; dG'0 -13.3 +/- 1.6 kcal/mol (dGPredictor); MetaCyc RXN-14198; Rhea 64944, 64945, 64946, 64947
O2 + 2 H+ + Palmitoyl-CoA + 2 FERROCYTOCHROME-B5 <=> 2 H2O + 2 FERRICYTOCHROME-B5 + (11Z)-hexadecenoyl-CoA
  palmitoyl-CoA Z11-desaturase, rxn42762; MetaCyc RXN-15112
(-)-8-Demethylmaritidine + Acceptor <=> Donor-H2 + (4aS,10bR)-noroxomaritidine
  unnamed reaction, rxn42763; MetaCyc RXN-18133; not balanced as written (CPDFORMERROR)
3 NADPH + O2 + 4 H+ + 3,5,7,9,11,13,15,17,19-nonaoxoicosanoate => 5 H2O + 3 NADP + CO2 + UWM6
  unnamed reaction, rxn42765; MetaCyc RXN-11977
O2 + H+ + (1R)-1,4,5,10-tetrahydrophenazine-1-carboxylate => CO2 + H2O2 + 5,10-dihydrophenazine
  unnamed reaction, rxn42766; MetaCyc RXN-17695; Rhea 49960, 49961, 49962, 49963
H2O + IPC <=> H+ + Inositol 1-phosphate + Alpha-hydroxyphytoceramides
  unnamed reaction, rxn42767; MetaCyc RXN-13730; not balanced as written (MI:C:-21/H:-42)
O2 + H+ + (25R)-3alpha,7alpha-dihydroxy-5beta-cholestan-26-al + 2 Reduced-adrenal-ferredoxins <=> H2O + 3alpha,7alpha-Dihydroxy-5beta-cholestanate + 2 Oxidized-adrenal-ferredoxins
  (25R)-3alpha,7alpha-dihydroxy-5beta-cholestan-26-al 26-hydroxylase, rxn42768; MetaCyc RXN-9844
4 H+ + N2 + 4 e- <=> Hydrazine
  unnamed reaction, rxn42769; MetaCyc RXN-13584; not balanced as written (MI:R:-4|CI:-4)
3,4',4'-trihydroxy-4-keto-beta,beta-carotene => H2O + Adonirubin
  unnamed reaction, rxn42770; MetaCyc RXN-18972
H+ + (S)-2-Aminobutanoate + Decanoyl-CoA <=> CoA + CO2 + (S)-3-aminotridecan-4-one
  unnamed reaction, rxn42772; MetaCyc RXN-16243
ETR-Quinones + (-)-DCA-C <=> ETR-Quinols + (-)-DCA-CL
  unnamed reaction, rxn42777; MetaCyc RXN-15823
H2O + all-E-geranylfarnesol => scalarane-17alpha-19-diol
  unnamed reaction, rxn42779; MetaCyc RXN-15755; Rhea 66464, 66465, 66466, 66467
phenoxy radical VI + Donor-H2 <=> H2O + Acceptor + phenoxy radical VIII
  unnamed reaction, rxn42780; MetaCyc RXN-11085; not balanced as written (CPDFORMERROR)
3-(3,4-dihydroxyphenyl)-3-hydroxypropanoate <=> Acetyl-CoA + Protocatechualdehyde
  unnamed reaction, rxn42781; dG'0 0.4 +/- 0.3 kcal/mol (eQuilibrator); MetaCyc RXN-19744; Rhea 62428, 62429, 62430, 62431
(S)-2-Hydroxyglutarate + 7,8-H2pterin-6-ylmethyl-l-(4-aminophenyl)-1-deoxy-5-[1-alpha -D- ribofuranosyl triphosphate]-D-ribitol => PPi + 7,8-Dihydromethanopterin
  unnamed reaction, rxn42782; MetaCyc RXN-10014
Very-Long-Chain-Aldehydes <=> CO + Very-Long-Chain-Alkanes
  unnamed reaction, rxn42784; MetaCyc RXN-1025; not balanced as written (MI:C:1/H:3|CI:1)
H2O + 2-deoxy-D-glucono-1,5-lactone => H+ + 2-Deoxy-D-gluconate
  unnamed reaction, rxn42785; dG'0 -6.9 +/- 0.7 kcal/mol (eQuilibrator); MetaCyc RXN-18513
NH3 + GDP-4-dehydro-3,6-dideoxymannose => H2O + H+ + 2-GDP-[(2S,3S,6R)-5-imino-6-methyloxan-3-ol]
  unnamed reaction, rxn42791; MetaCyc RXN-15218; Rhea 49500, 49501, 49502, 49503
H2O + Protein-With-N-Terminal-Met <=> L-Methionine + N-Terminal amino acid
  unnamed reaction, rxn42794; MetaCyc 3.4.11.18-RXN
NADPH + O2 + H+ + 11',11'--dimethyl-2'-epi-fumiquinazoline A => NADP + NH3 + (2R)-3-[(9S, 9aR)-9-hydroxy-2,2-dimethyl-3-oxo-1H, 2H, 3H, 9H, 9aH-imidazolidino[1,2-a] indol-9-yl]-2-(2-acetyl-4-oxo-3,4-dihydroquinazolin-3-yl) propanoate
  unnamed reaction, rxn42795; MetaCyc RXN-16587
H+ + 2-benzyl-3-oxobutanedioate => CO2 + 2-Oxo-4-phenylbutyric acid
  unnamed reaction, rxn42796; MetaCyc RXN-14465
2 Charged-TYR-tRNAs <=> 2 TYR-tRNAs + Cyclo(L-tyrosyl-L-tyrosyl)
  unnamed reaction, rxn42797; MetaCyc RXN-14336
O2 + Bupropion + Reduced flavin <=> H2O + H+ + Flavin + hydroxybupropion
  unnamed reaction, rxn42799; MetaCyc RXN66-181
ATP + L-Alanine + AcDMPT-L-Alanyl-PhsB <=> PPi + AMP + H+
  unnamed reaction, rxn42801; MetaCyc RXN-17193; not balanced as written (MI:C:-26/H:-45/N:-6/O:-14/P:-2/R:-2/S:-1|CI:1)
3-Oxo-5,6-dehydrosuberyl-CoA semialdehyde => H2O + 2-hydroxycyclohepta-1,4,6-triene-1-carboxyl-CoA
  unnamed reaction, rxn42803; MetaCyc RXN-17752
O2 + Reduced flavin + (+)-trans-ABA aldehyde <=> H2O + 2 H+ + Flavin + 2-trans-ABA
  unnamed reaction, rxn42804; MetaCyc RXN-19715
2 DMAPP + terpendole C => 2 PPi + 20,21-diprenylterpendole C
  terpendole C dimethylallyltransferase, rxn42806; MetaCyc RXN-15966
Malonyl-acyl-carrierprotein- + Oleoyl-ACPs <=> CO2 + ACP + 11Z-3-oxo-icos-11-enoyl-ACPs
  unnamed reaction, rxn42807; MetaCyc RXN-16629
8 NADPH + 2 S-Adenosyl-L-methionine + 14 H+ + 8 Malonyl-CoA + ACP <=> 6 H2O + 8 NADP + 8 CoA + 8 CO2 + 2 S-Adenosyl-homocysteine + CPD-17994
  unnamed reaction, rxn42809; MetaCyc RXN-16692; not balanced as written (MI:C:3/H:4/N:1/O:1/R:1|CI:2)
Acetyl-CoA + (3E)-dec-3-enoyl-CoA <=> CoA + (5E)-3-oxo-dodec-5-enoyl-CoA
  unnamed reaction, rxn42813; dG'0 7.4 +/- 0.4 kcal/mol (eQuilibrator); MetaCyc RXN-14803
O2 + Donor-H2 + 2,4,6-trimethyl-tetracosyl-CoA <=> 2 H2O + Acceptor + (E)-2,4,6-trimethyltetracos-2-enoyl-CoA
  unnamed reaction, rxn42814; MetaCyc RXN-17187; not balanced as written (CPDFORMERROR)
H2O + O2 + 2-Oxoglutarate + 1iNisup6sup-ethenoadenine-in-DNA <=> CO2 + Succinate + Glyoxal + DNA-Adenines
  unnamed reaction, rxn42817; MetaCyc RXN0-7275
NAD + Chenodiol <=> NADH + H+ + 3alpha-hydroxy-7-oxo-5beta-cholan-24-oate
  chenodeoxycholate dehydrogenase, rxn42818; dG'0 2.2 +/- 0.4 kcal/mol (eQuilibrator); MetaCyc RXN-16033; Rhea 42036, 42037, 42038, 42039
O2 + 2 H+ + Calcitriol + 2 Reduced-adrenal-ferredoxins <=> H2O + Calcitetrol + 2 Oxidized-adrenal-ferredoxins
  unnamed reaction, rxn42820; MetaCyc RXN-9830
H2O + 4-methyl-4-sulfanylpentan-2-ol-[CysGly] conjugate <=> Glycine + 4-methyl-4-sulfanylpentan-2-ol-[Cys] conjugate
  unnamed reaction, rxn42822; dG'0 -2.4 +/- 0.6 kcal/mol (eQuilibrator); MetaCyc RXN-19563
BFP <=> 3 Ca2+ + Apoaequorins + Coelenteramides
  unnamed reaction, rxn42823; MetaCyc RXN-18869; not balanced as written (CPDFORMERROR)
Pyruvate + H+ + (E)-3-(2-hydroxyphenyl)-1-phenylprop-2-en-1-one => CO2 + 3-(2-hydroxyphenyl)-1-phenylpentane-1,4-dione
  unnamed reaction, rxn42825; MetaCyc RXN-15773
O2 + Donor-H2 + 3,5-dimethylorsellinate <=> H2O + Acceptor + 4,6-dihydroxy-2-(hydroxymethyl)-3,5-dimethylbenzoate
  unnamed reaction, rxn42826; MetaCyc RXN-16073; not balanced as written (CPDFORMERROR)
H2O + S-Adenosyl-L-methionine + 12-ethyl-71-hydroxy-8-isobutylbacteriochlorophyllide c <=> L-Methionine + H+ + 5'-Deoxyadenosine + 12-ethyl-71,71-dihydroxy-8-isobutylbacteriochlorophyllide c
  unnamed reaction, rxn42828; MetaCyc RXN-18416
Galactose + NAD-P-OR-NOP <=> H+ + D-Galactono-1,5-lactone + NADH-P-OR-NOP
  galactose 1-dehydrogenase [NAD(P)+], rxn42830; MetaCyc RXN-14234
3 ATP + L-Phenylalanine + L-2-aminooctanedioate + 9-N-methoxy-tryptophan + CPD-17983 <=> 3 PPi + 3 AMP + 3 H+ + CPD-17990
  unnamed reaction, rxn42832; MetaCyc RXN-16675
O2 + (-)-ABA + Reduced flavin <=> H2O + H+ + Flavin + 9'-HOABA
  abscesic acid 9'-hydroxylase, rxn42834; MetaCyc RXN-16460
6-Phospho-D-galactose <=> 6-phospho-beta-D-galactose
  unnamed reaction, rxn42835; dG'0 0.3 +/- 0.0 kcal/mol (openTECR); MetaCyc RXN-14816
2 S-Adenosyl-L-methionine + 3 H+ + 2 Reduced-flavodoxins + cytosyl-beta-D-glucuronate <=> CO2 + 2 L-Methionine + 2 5'-Deoxyadenosine + 2 Oxidized-flavodoxins + cytosyl-alpha-L-arabinopyranose
  unnamed reaction, rxn42837; MetaCyc RXN-15942; not balanced as written (CI:-4)
H2O + Glyceraldehyde3-phosphate <=> Phosphate + D-Glyceraldehyde
  unnamed reaction, rxn42840; dG'0 -3.5 +/- 1.5 kcal/mol (dGPredictor); MetaCyc RXN0-7250
D-Glucose => Maltose
  unnamed reaction, rxn42841; dG'0 -63.5 +/- 1.7 kcal/mol (dGPredictor); MetaCyc RXN-12193, RXN-14354; not balanced as written (MI:C:6/H:10/O:5)
H2O + 4,5-epoxy-17R-hydroxy-6E,8E,10Z,13Z,15E19Z-docosahexaenoate <=> (4S,6E,8E,10E,13E,15Z,17R,19Z)-4,5,17-trihydroxydocosa-6,8,10,13,15,19-hexaenoate
  unnamed reaction, rxn42842; dG'0 3.8 +/- 0.7 kcal/mol (eQuilibrator); MetaCyc RXN66-506
H2O + fusaridione A <=> H+ + (2S)-3-(4-hydroxyphenyl)-2-[(4E,6E,8E,10E,12E)-2,6,10,12-tetramethyl-3-oxotetradeca-4,6,8,10,12-pentaenamido]propanoate
  unnamed reaction, rxn42843; MetaCyc RXN-16700
O2 + Ethanol + Reduced flavin <=> H2O + H+ + Flavin + 1,1-ethanediol
  unnamed reaction, rxn42844; MetaCyc RXN-19034
Acetyl-CoA + 3,15-diacetyl-nivalenol <=> CoA + 3,4,15-triacetyl-nivalenol
  3,15-diacetylnivalenol acetyltransferase, rxn42845; MetaCyc RXN-17052
S-Adenosyl-L-methionine + Dethiobiotin + 2 Reduced-2Fe-2S-Ferredoxins + Sulfurated-Sulfur-Acceptors <=> L-Methionine + 5'-Deoxyadenosine + 9-mercaptodesthiobiotin + 2 Oxidized-2Fe-2S-Ferredoxins + Unsulfurated-Sulfur-Acceptors
  unnamed reaction, rxn42847; MetaCyc RXN-17472; not balanced as written (CI:1)
Pyruvate + H+ + (E)-4-phenylbut-3-en-2-one => CO2 + (R)-phenylhexane-2,5-dione
  unnamed reaction, rxn42848; MetaCyc RXN-15772